Pathway: isopentenyl diphosphate biosynthesis via DXP pathway
Organism: Oleidesulfovibrio alaskensis (strain ATCC BAA-1058 / DSM 17464 / G20) (Desulfovibrio alaskensis)

Class: Isoprenoid biosynthesis

Sub-pathway: isopentenyl diphosphate from 1-deoxy-D-xylulose 5-phosphate
Step 1 of 6: 1-deoxy-D-xylulose 5-phosphate reductoisomerase, gene dxr (Dde_1123), UniProt Q313H2, EC 1.1.1.267
  1-deoxy-D-xylulose 5-phosphate + NADPH + H(+) => 2-C-methyl-D-erythritol 4-phosphate + NADP(+) [RHEA:13717]
  Cofactors: Mg(2+), Mn(2+)
  Function: Catalyzes the NADPH-dependent rearrangement and reduction of 1-deoxy-D-xylulose-5-phosphate (DXP) to 2-C-methyl-D-erythritol 4-phosphate (MEP).
  Evidence for the pathway: by sequence model
Step 2 of 6: Bifunctional enzyme IspD/IspF, gene ispDF (Dde_1726), UniProt Q310X3, EC 2.7.7.60, 4.6.1.12
  2-C-methyl-D-erythritol 4-phosphate + CTP + H(+) = 4-CDP-2-C-methyl-D-erythritol + diphosphate [RHEA:13429]
  4-CDP-2-C-methyl-D-erythritol 2-phosphate = 2-C-methyl-D-erythritol 2,4-cyclic diphosphate + CMP [RHEA:23864]
  Cofactors: a divalent metal cation
  Evidence for the pathway: by sequence model
Step 3 of 6: 4-diphosphocytidyl-2-C-methyl-D-erythritol kinase, gene ispE (Dde_2125), UniProt Q30ZH4, EC 2.7.1.148
  4-CDP-2-C-methyl-D-erythritol + ATP = 4-CDP-2-C-methyl-D-erythritol 2-phosphate + ADP + H(+) [RHEA:18437]
  Function: Catalyzes the phosphorylation of the position 2 hydroxy group of 4-diphosphocytidyl-2C-methyl-D-erythritol.
  Evidence for the pathway: by sequence model
Step 4 of 6: Bifunctional enzyme IspD/IspF, gene ispDF (Dde_1726), UniProt Q310X3, EC 2.7.7.60, 4.6.1.12
  2-C-methyl-D-erythritol 4-phosphate + CTP + H(+) = 4-CDP-2-C-methyl-D-erythritol + diphosphate [RHEA:13429]
  4-CDP-2-C-methyl-D-erythritol 2-phosphate = 2-C-methyl-D-erythritol 2,4-cyclic diphosphate + CMP [RHEA:23864]
  Cofactors: a divalent metal cation
  Function: Bifunctional enzyme that catalyzes the formation of 4-diphosphocytidyl-2-C-methyl-D-erythritol from CTP and 2-C-methyl-D-erythritol 4-phosphate (MEP) (IspD), and catalyzes the conversion of 4-diphosphocytidyl-2-C-methyl-D-erythritol 2-phosphate (CDP-ME2P) to 2-C-methyl-D-erythritol 2,4-cyclodiphosphate (ME-CPP) with a corresponding release of cytidine 5-monophosphate (CMP) (IspF).
  Evidence for the pathway: by sequence model
Step 6 of 6: 4-hydroxy-3-methylbut-2-enyl diphosphate reductase, gene ispH (Dde_0390), UniProt Q316F5, EC 1.17.7.4
  isopentenyl diphosphate + 2 oxidized [2Fe-2S]-[ferredoxin] + H2O = (2E)-4-hydroxy-3-methylbut-2-enyl diphosphate + 2 reduced [2Fe-2S]-[ferredoxin] + 2 H(+) [RHEA:24488]
  dimethylallyl diphosphate + 2 oxidized [2Fe-2S]-[ferredoxin] + H2O = (2E)-4-hydroxy-3-methylbut-2-enyl diphosphate + 2 reduced [2Fe-2S]-[ferredoxin] + 2 H(+) [RHEA:24825]
  Cofactors: [4Fe-4S] cluster
  Function: Catalyzes the conversion of 1-hydroxy-2-methyl-2-(E)-butenyl 4-diphosphate (HMBPP) into a mixture of isopentenyl diphosphate (IPP) and dimethylallyl diphosphate (DMAPP). Acts in the terminal step of the DOXP/MEP pathway for isoprenoid precursor biosynthesis.
  Evidence for the pathway: by sequence model
